S15 - Vibrionales
Vibrionales, RegPrecise 3

Biological process: Ribosome biogenesis
Regulator family: RF00114
Regulator type: RNA regulatory element
Genomes: Vibrio vulnificus CMCP6 (1 genes); Vibrio parahaemolyticus RIMD 2210633 (1 genes); Vibrio cholerae O1 biovar eltor str. N16961 (1 genes); Photobacterium profundum SS9 (1 genes); Vibrio fischeri ES114 (1 genes); Vibrio angustum S14 (1 genes); Vibrio salmonicida LFI1238 (1 genes); Vibrio shilonii AK1 (1 genes); Vibrio splendidus LGP32 (1 genes)

Regulated gene orthologs, most conserved first:
- rpsO (SSU ribosomal protein S15p (S13e)): 9 of 9 genomes (VV1_1701, VP2453, VC0646, PBPRA0615, VF_0489, VAS14_07319, VSAL_I0601, VSAK1_10978, VS_2479)
